An enzyme

[Reaction]
(S)-6-hydroxynicotine + H2O + O2 = 1-(6-hydroxypyridin-3-yl)-4-(methylamino)butan-1-one + H2O2 (overall reaction)
(1a) (S)-6-hydroxynicotine + O2 = 5-(N-methyl-4,5-dihydro-1H-pyrrol-2-yl)pyridin-2-ol + H2O2
(1b) 5-(N-methyl-4,5-dihydro-1H-pyrrol-2-yl)pyridin-2-ol + H2O = 1-(6-hydroxypyridin-3-yl)-4-(methylamino)butan-1-one (spontaneous)

[Reactions in KEGG]
(S)-6-Hydroxynicotine + H2O + Oxygen <=> 6-Hydroxypseudooxynicotine + Hydrogen peroxide (R03202)
(S)-6-Hydroxynicotine + Oxygen <=> 5-(N-Methyl-4,5-dihydro-1H-pyrrol-2-yl)pyridin-2-ol + Hydrogen peroxide (R11048)
5-(N-Methyl-4,5-dihydro-1H-pyrrol-2-yl)pyridin-2-ol + H2O <=> 6-Hydroxypseudooxynicotine (R11049)
5-(6-Hydroxypyridin-3-yl)-1-methyl-3,4-dihydro-2H-pyrrol-1-ium + H2O <=> 6-Hydroxypseudooxynicotine (R13643)

[Substrates]
(S)-6-hydroxynicotine; H2O; O2; 5-(N-methyl-4,5-dihydro-1H-pyrrol-2-yl)pyridin-2-ol

[Products]
1-(6-hydroxypyridin-3-yl)-4-(methylamino)butan-1-one; H2O2; 5-(N-methyl-4,5-dihydro-1H-pyrrol-2-yl)pyridin-2-ol

[Pathways]
Nicotinate and nicotinamide metabolism (map00760)
Metabolic pathways (map01100)
Microbial metabolism in diverse environments (map01120)

The enzyme described above: (S)-6-hydroxynicotine oxidase
EC 1.5.3.5
Class: Oxidoreductases > Acting on the CH-NH group of donors > With oxygen as acceptor
Systematic name: (S)-6-hydroxynicotine:oxygen oxidoreductase
Also called: L-6-hydroxynicotine oxidase; 6-hydroxy-L-nicotine oxidase; 6-hydroxy-L-nicotine:oxygen oxidoreductase; nctB (gene name)

[Comment]
A flavoprotein (FAD). The enzyme, which participates in nicotine degradation, is specific for the (S) isomer of 6-hydroxynicotine. The bacterium Arthrobacter nicotinovorans, in which this enzyme was originally discovered, has a different enzyme that catalyses a similar reaction with the less common (R)-isomer (cf. EC 1.5.3.6, (R)-6-hydroxynicotine oxidase).

[Orthologs]
(S)-6-hydroxynicotine oxidase (nctB, 6-hlno, K19826)

[History]
EC 1.5.3.5 created 1972, modified 2015

[References]
Decker K and Bleeg H. Induction and purification of stereospecific nicotine oxidizing enzymes from Arthrobacter oxidans. Biochim Biophys Acta 105:313-24 (1965) PMID:5849820
Dai VD et al. Purification and properties of L-6-hydroxynicotine oxidase. Eur J Biochem 4:95-102 (1968) PMID:5646150
Schenk S et al. Gene structures and properties of enzymes of the plasmid-encoded nicotine catabolism of Arthrobacter nicotinovorans. J Mol Biol 284:1323-39 (1998) PMID:9878353
Qiu J et al. A novel (S)-6-hydroxynicotine oxidase gene from Shinella sp. strain HZN7. Appl Environ Microbiol 80:5552-60 (2014) PMID:25002425
